alkene monooxygenase effector subunit
KEGG ortholog K22361
Symbol: amoD

Reactions catalysed
Ethylene + Oxygen + NADH + H+ <=> Ethylene oxide + NAD+ + H2O (R05444)
Vinyl chloride + NADH + H+ + Oxygen <=> Chloroethylene oxide + NAD+ + H2O (R11901)

Pathways
Chloroalkane and chloroalkene degradation (map00625)
Metabolic pathways (map01100)
Microbial metabolism in diverse environments (map01120)

References
Zhou NY et al. The alkene monooxygenase from Xanthobacter strain Py2 is closely related to aromatic monooxygenases and catalyzes aromatic monohydroxylation of benzene, toluene, and phenol. Appl Environ Microbiol 65:1589-95 (1999) doi:10.1128/AEM.65.4.1589-1595.1999
